# AMD1
Organism: Homo sapiens
Identifier: P17707
Protein name: S-adenosylmethionine decarboxylase proenzyme

Regulation collected from pathway and interaction resources:
- Signalling regulators without a cited paper, each activates AMD1: CNP, NPPC [KEGG]
- MYC (Myc proto-oncogene protein) induces transcription of AMD1 [DoRothEA-A, HTRI, HTRIdb, RegNetwork, TRED, DoRothEA confidence A; PMID 12695333]
- hsa-miR-762 targets the mRNA of AMD1 [miRTarBase; PMID 22391449]
- Small molecules without a cited paper, each acts on AMD1: 774 [CancerDrugsDB]
- Binding partners, no direction known: AMD1 [BioGRID, DIP, HINT, HPRD, HuRI, Lit-BM-17; PMID 10378277, 1917972, 11583147, 11583148, 12600205, 19053272, 19209891, 19527050]

Intercellular roles and location: intracellular, receptor, transmembrane